Pathway: trehalose biosynthesis
Organism: Escherichia coli O157:H7

Class: Glycan biosynthesis

Member: Trehalose-6-phosphate synthase, gene otsA (Z2949), UniProt Q8XCE7, EC 2.4.1.15
  D-glucose 6-phosphate + UDP-alpha-D-glucose = alpha,alpha-trehalose 6-phosphate + UDP + H(+) [RHEA:18889]
  Function: Probably involved in the osmoprotection via the biosynthesis of trehalose. Catalyzes the transfer of glucose from UDP-alpha-D-glucose (UDP-Glc) to D-glucose 6-phosphate (Glc-6-P) to form trehalose-6-phosphate. Acts with retention of the anomeric configuration of the UDP-sugar donor.
  Evidence for the pathway: by similarity
